Ky (MGI:MGI:96709)
GO-CAM causal activity model. Organism: Mus musculus.

Annotated activities:
- Ky acts causally upstream of or within neuromuscular junction development [mutant phenotype: PMID 11136708]
- Ky acts causally upstream of or within muscle organ development [mutant phenotype: PMID 11136708]